Pathway figure: Drug inhibition of signalling pathways
Paper: Targeting key signalling pathways in oesophageal adenocarcinoma: A reality for personalised medicine?. Richard R Keld, et al. World J Gastroenterol. 2011 Jun 21;17(23):2781-2790. PMC3120937, Figure 2

Caption: Drug inhibition of signalling pathways. Drugs that target signalling pathways can be divided into two groups. Antibodies [Becazutumab, trastuzumab, cetuximab and matuzumab are antibodies that target the receptor tyrosine kinase (RTK), vascular epidermal growth factor receptor (VEGFR), human epidermal growth factor receptor 2 (HER2) and epidermal growth factor receptor 1 (EGFR) respectively] and small molecular inhibitors (The small molecular inhibitors gefitinib and erlotinib target EGFR. Temsirolimus specifically inhibits the PI3-kinase pathway at the level of Raptor/mTOR. CI1040 and PD0325901 inhibits ERK MAP kinase pathway at the level of MEK. Sorafenib is a dual inhibitor of the VEGF receptor and ERK MAP kinase at the level of RAF).
